Pathway figure: The role of p53‐A2M‐AS1 on PC progression
Paper: Knockdown of p53 Enhances LncRNA A2M‐AS1 Inhibition of Pancreatic Cancer Progression via Regulating MAPK Pathway. Yu Cen, et al. Cancer Med. 2025 Jul;14(13). PMC12256274, F7

Caption: Proposed model for the role of p53‐A2M‐AS1 on PC progression. In pancreatic cancer, p53 functions as an accelerated tumor factor by suppressing A2M‐AS1 expression and function, which binds to the A2M‐AS1 promoter gene sequence, then activates the MAPK pathway and ultimately influences the patient outcome. p53 low expression and A2M‐AS1 high expression A2M‐AS1 attenuates tumor growth and metastasis. Nevertheless, different from p53 in 293 T cells, p53 mutation may caused inhibition of A2M‐AS1 in pancreatic cancer, which remains be illuminated
